cyanoginosin LR
Coregonus lavaretus, Comparative Toxicogenomics Database, MeSH C057862

Cyanoginosin LR results in increased activity of protein:
- GPT (PMID 27765657)

Cyanoginosin LR results in increased expression of mRNA:
- PCNA (PMID 27765657)

Cyanoginosin LR results in decreased expression of mRNA:
- SLCO1D1 (PMID 27765657)

Effects on cell and tissue processes:
- cyanoginosin LR results in increased alkaline phosphatase activity, in Plasma (PMID 27765657)
- cyanoginosin LR results in increased apoptotic DNA fragmentation, in Liver (PMID 27765657)
- cyanoginosin LR results in increased L-aspartate:2-oxoglutarate aminotransferase activity, in Plasma (PMID 27765657)
